Pathway figure: Gene networks associated with intestinal processes and diseases
Paper: Shifts in the Gut Microbiota Composition Due to Depleted Bone Marrow Beta Adrenergic Signaling Are Associated with Suppressed Inflammatory Transcriptional Networks in the Mouse Colon. Tao Yang, et al. Front Physiol. 2017;8:220. PMC5388758, Figure 5
Candidate Homo sapiens genes, from OCR of the figure and alias matching: PTEN, C1S, C6, C4B, C2, C7, C3, C5, C9, POR, AGER, RORA

Caption: Gene networks associated with intestinal processes and diseases. Red indicates that relative mRNA levels are increased for the transcript, while blue indicates that relative mRNA levels are decreased for the transcript. The square entities refer to cell processes, the oval entities refer to proteins in general, triangles represent ligands, and receptors are those molecules embedded in the membrane with the mushroom cap. The arrows indicate direction of entity regulation. (A) Gene networks associated with leukocyte functions, including leukocyte adhesion, tethering/rolling, migration, accumulation, differentiation, and interaction with endothelial cells, were all altered. The mean fold change of the entire network is ~10% (1.1-fold). (B) Overall suppression in the classical complement system in the colon of b1/2-ARs KO chimera. The mean fold change of this gene network is ~21% decrease (1.21-fold). (C) Gene networks associated with intestine function, including barrier integrity, secretion, and motility were decreased by 6.5% (1.065-fold). (D) Gene networks associated with intestinal conditions including intestine morphology, enteritis, ileitis, and inflammatory stress are decreased by 7.5% (1.075-fold). Complete data are presented in Appendix and . All genes within a pathway are located in Appendix .
